mevalonate-3-phosphate 5-kinase
EC 2.7.1.186
Class: Transferases > Transferring phosphorus-containing groups > Phosphotransferases with an alcohol group as acceptor
Systematic name: ATP:(R)-3-phosphomevalonate 5-phosphotransferase

## Reaction
ATP + (R)-3-phosphomevalonate = ADP + (R)-3,5-bisphosphomevalonate

## Reactions in KEGG
(R)-Mevalonate 3-phosphate + ATP <=> (R)-Mevalonate 3,5-bisphosphate + ADP (R10780)

## Substrates
ATP; (R)-3-phosphomevalonate

## Products
ADP; (R)-3,5-bisphosphomevalonate

## Pathways
Terpenoid backbone biosynthesis (map00900)
Metabolic pathways (map01100)

## Comment
Mevalonate 3-kinase (EC 2.7.1.185) and mevalonate-3-phosphate-5-kinase act sequentially in an alternate mevalonate pathway in the archaeon Thermoplasma acidophilum.

## Orthologs
mevalonate-3-phosphate-5-kinase (K18690)

## History
EC 2.7.1.186 created 2014

## References
Vinokur JM et al. Evidence of a novel mevalonate pathway in archaea. Biochemistry 53:4161-8 (2014) PMID:24914732
